Klb
Organism: Mus musculus
Protein name: Beta-klotho

Ligands in cell-cell communication lists:
Fgf15 (Fibroblast growth factor 15): listed by Baccin 2020, Cain 2020, CellTalkDB, ConnectomeDB2025, LIANA mouse consensus, OmniPath ligrecextra, Skelly 2018; inferred from the human pair; GrowthFactor; secreted ligand; curators' verdict: not expressed; PMID 22442730, 30944224
Fgf21 (Fibroblast growth factor 21): listed by CellTalkDB, ConnectomeDB2025, LIANA mouse consensus; PMID 22442730